Schematic anion exchange pathway for obtaining linear TMAMA-based copolymers
Linear Copolymers Based on Choline Ionic Liquid Carrying Anti-Tuberculosis Drugs: Influence of Anion Type on Physicochemical Properties and Drug Release. Katarzyna Niesyto, et al. Int J Mol Sci. 2021 Jan;22(1):284. PMC7795545, F1
